YdiH regulon
Bacillus subtilis 168, DBTBS 4.1

Consensus sequence: TTTGTGAADTABTGAKCAAWDT
Positions: relative to the transcription start

Repressed targets (4):
Operon alsSD
  - alsS, alpha-acetolactate synthase: SigA promoter, site AAAGAGTGTATAGTGAAACTTATCACAAGATATTTA at -59:-24, Reents H, et al. (2006): RG
Operon cydABCD
  - cydA, cytochrome bb' ubiquinol oxidase (subunit I): SigA promoter, site TTTTGACACATTTGTGAAATATTGAGCAATATTTTTTTCGTC at +64:+105, Schau M, et al. (2004): RG FT; Larsson JT, et al. (2005): RG DB; Reents H, et al. (2006): RG; SigA promoter, site TTTCGTCTATTTTGTGAATTACTGATCAAAGTCTCGGTTCTA at +99:+140, Schau M, et al. (2004): RG FT; Larsson JT, et al. (2005): RG DB; Reents H, et al. (2006): RG; SigA promoter, site CTCGGTTCTATTTGTGAAGTAGTGAGCAAATTAACAGTTTTA at +131:+172, Schau M, et al. (2004): RG FT; Larsson JT, et al. (2005): RG DB; Reents H, et al. (2006): RG
Operon ldh-lctP
  - ldh: SigA promoter, site TCTCTTGCAAAAGTTTGTGAAGTGTTGCACAATATAAATGTGAAATAC at -39:+9, Larsson JT, et al. (2005): RG DB; SigA promoter, site ATATAAATGTGAAATACTTCACAAACAAAAAGACATCAAAGAGAAACATACCCT at -8:+46, Larsson JT, et al. (2005): RG DB
- ywcJ: SigA promoter, site AAAAATTAATTGTGAAATACTTCACAATATCGTGCT at -59:-24, Larsson JT, et al. (2005): RG DB; Reents H, et al. (2006): RG DB SDM
